Organism: Homo sapiens
Source: CellPhoneDB v5

Ligand -> receptor pairs (+ joins subunits):
GCG -> GLP2R (ligand-receptor)
GCG -> GLP1R (ligand-receptor)
GCG -> GCGR (ligand-receptor)

Ligand-side genes: GCG (Pro-glucagon)
Receptor genes: GCGR (Glucagon receptor); GLP1R (Glucagon-like peptide 1 receptor); GLP2R (Glucagon-like peptide 2 receptor)

Signalling family: Signaling by Pro-glucagon precursor